Organism: Mammalia
Source: CORUM 5.0

Subunits:
- Ehd1
- PACSIN1

Complex: Edh1-PACSIN1 complex